Predicted co-regulation of genes in the MAPK signaling pathway targeted by the downregulated miRNAs in WAT during torpor
Expression Profiling and Structural Characterization of MicroRNAs in Adipose Tissues of Hibernating Ground Squirrels. Cheng-Wei Wu, et al. Genomics Proteomics Bioinformatics. 2014 Dec;12(6):284-291. PMC4411486, Supplementary Figure 2

Predicted co-regulation of genes in the MAPK signaling pathway targeted by the downregulated miRNAs in WAT during torpor. Genes targeted by miRNAs let-7a, let-7b, miR-107, miR-150, miR-222 and miR-31 are highlighted with a bolded yellow box.

Candidate Homo sapiens genes, from OCR of the figure and alias matching: DAO, KIN, MPI, MOS, FAS, JUN, GCK, DAXX, MAX, MKKS, CD14
